G6PC1 (Homo sapiens): relations recorded in HumanCyc
These relations were computed from reaction records, so a cited paper may support only one of the underlying steps.

G6PC1 catalyses a step that follows the step catalysed by ADPGK [PMID 8211187]; PGM1 [PMID 2533352, 8211187]; PGM2 [PMID 2533352, 8211187].
G6PC1 catalyses a step that precedes the step catalysed by ADPGK [PMID 8211187]; B4GALT1 [PMID 8211187, 11947697]; B4GALT2 [PMID 8211187, 9405390]; H6PD [PMID 2156506, 8211187, 8384451, 10349511, 11946414, 12831846 and 1 more]; LALBA [PMID 8211187, 11947697].